Ferroptosis related pathways activation leads to increased，Vascular endothelial dysfunction
Key event relationship 3296, AOP-Wiki
Upstream event: Ferroptosis related pathways activation
Downstream event: increased，Vascular endothelial dysfunction

Part of:
- Adverse outcome pathway of PFAS-induced vascular disrupting effects  via activating oxidative stress related pathways (AOP 538)